C5a-C8y:*-*:C2b+C6a+O5a-C8x+C8y+O1a; C6a-C8y:O6a+*-*+C8y:C5a+O6a-C8y+O1a; C8y-C8y:O1a+*-*+C8y:C8x+C8y-C8x+C8y
KEGG reaction class RC02693 (atom-type changes at the reaction centre, the different atoms and the matched atoms)

[Substrate-product pairs]
- 1,2-Dihydroxynaphthalene-6-sulfonate / (Z)-4-(2-Hydroxy-5-sulfonatophenyl)-2-oxo-3-butenoate

[Reactions]
- 1,2-Dihydroxynaphthalene-6-sulfonate + Oxygen <=> (Z)-4-(2-Hydroxy-5-sulfonatophenyl)-2-oxo-3-butenoate (R07684)

[Pathways]
- Naphthalene degradation (rn00626)
